Organism: Escherichia coli K-12 MG1655
Source: RegulonDB 14.5
Location: 89634-107474, forward strand
Promoter sequences: the transcription start is the capital letter

Genes in order:
1. mraZ (b0081): DNA-binding transcriptional repressor MraZ
2. rsmH (b0082): 16S rRNA m4C1402 methyltransferase
3. ftsL (b0083): cell division protein FtsL
4. ftsI (b0084): peptidoglycan DD-transpeptidase FtsI
5. ftsO (b4810): small regulatory RNA FtsO
6. murE (b0085): UDP-N-acetylmuramoyl-L-alanyl-D-glutamate—2,6-diaminopimelate ligase
7. murF (b0086): UDP-N-acetylmuramoyl-tripeptide—D-alanyl-D-alanine ligase
8. mraY (b0087): phospho-N-acetylmuramoyl-pentapeptide-transferase
9. murD (b0088): UDP-N-acetylmuramoyl-L-alanine—D-glutamate ligase
10. ftsW (b0089): peptidoglycan glycosyltransferase FtsW
11. murG (b0090): N-acetylglucosaminyl transferase
12. murC (b0091): UDP-N-acetylmuramate—L-alanine ligase
13. ddlB (b0092): D-alanine—D-alanine ligase B
14. ftsQ (b0093): cell division protein FtsQ
15. ftsA (b0094): cell division protein FtsA
16. ftsZ (b0095): cell division protein FtsZ
17. lpxC (b0096): UDP-3-O-acyl-N-acetylglucosamine deacetylase

Transcription units:
- lpxC, from promoter lpxCp1 (sigma70), start -49 from lpxC, sequence gctgattaagaattgactggaatttgggtttcgaggctctttgtgctaaactggcccgccGaatgtatagtacacttcggt; ends at a mapped terminator. Weak evidence.
- ftsA, ftsZ, from promoter ftsAp1 (sigma70), start -421 from ftsA, sequence ctgatgaattgaagattcatctggttgaatatgtgccgattgcgcggtggaatgatcaacAtatggtagacgcggaaggaa; activated by RcsB-phosphorylated. Unrated evidence, PMID 10564486.
- ftsZ, from promoter ftsZp2, start -260 from ftsZ, sequence ccggtggcgcagcgcagatcgaaggtcttgcagcctgtgctcagcgcgtgtttcatacgcAagtgcgtatcggcgcgccgc. Weak evidence, PMID 9220001.
- ftsZ, from promoter ftsZp3, start -612 from ftsZ, sequence atcgccgtttataccggtggggcattgcgccacactaaggtaattccttatgctggcaatGtcgtgaccagtgatatcgct; activated by ppGpp. Weak evidence, PMID 9220001.
- ftsZ, from promoter ftsZp4, start -669 from ftsZ, sequence gaagatgaacgtgaactgggtgtctgcgtcgtcgatatcggtggtggtacaatggatatcGccgtttataccggtggggca; activated by ppGpp. Weak evidence, PMID 9220001.
- rsmH, ftsL, ftsI, ftsO, murE, murF, mraY, murD, ftsW, murG, murC, ddlB, ftsQ, ftsA, ftsZ, lpxC, from promoter rsmHp1, start -84 from rsmH, sequence aagaagtgatgctggttggacagttcaacaagtttgagctgtgggatgaaacaacctggcAtcaacaggtcaaggaagata. Weak evidence, PMID 9614967.
- ftsL, ftsI, ftsO, murE, murF, mraY, murD, ftsW, murG, murC, ddlB, ftsQ, ftsA, ftsZ, lpxC, from promoter ftsLp1, start -344 from ftsL, sequence cgcaccaaagaactggcggaagtcgtggctgctgcaacgccggtgaaagataagtttaaaCatcccgcgacccgtaccttc. Weak evidence, PMID 9614967, 31964733.
- ftsL, ftsI, ftsO, murE, murF, mraY, murD, ftsW, murG, murC, ddlB, ftsQ, ftsA, ftsZ, lpxC, from promoter ftsLp2, start -20 from ftsL, sequence ttaatgccgggcgaagaagaggtggctgagaaccctcgtgcccgtagttcagttctgcgtAttgcagagaggacgaatgca; repressed by LexA. Weak evidence, PMID 9614967, 31964733.
- lpxC, from promoter lpxCp2, start -27 from lpxC, sequence tttgggtttcgaggctctttgtgctaaactggcccgccgaatgtatagtacacttcggttGgataggtaatttggcgagat; activated by MarA, SoxS. Weak evidence.
- ftsQ, from promoter ftsQp2 (sigma38), start -413 from ftsQ, sequence cagtgtgggaatgtcaaaagtagtagcagaaaatgctctacaagatgcattaagattggcAtttcagcacgatgaagaagt; activated by SdiA. Weak evidence, PMID 11555297.
- ftsQ, ftsA, ftsZ, from promoter ftsQp (sigma38), start -288 from ftsQ, sequence tactcggtgaagaaattttaccgtcaatacgtattcaaccgtccggaaccttctatgattAtgaggcgaagtatctctctg; activated by ppGpp; repressed by SdiA. Weak evidence, PMID 1915297, 20126629.
- mraZ, rsmH, ftsL, ftsI, ftsO, murE, murF, mraY, murD, ftsW, murG, murC, ddlB, ftsQ, ftsA, ftsZ, lpxC, from promoter mraZp (sigma70), start -38 from mraZ, sequence tatgccttgtgactggcttgacaagcttttcctcagctccgtaaactcctttcagtgggaAattgtggggcaaagtgggaa; repressed by PdhR, MraZ. Strong evidence, PMID 9614967, 9294438, 9721276.
- ftsQ, ftsA, ftsZ, from promoter ftsQp1 (sigma70), start -288 from ftsQ, sequence tactcggtgaagaaattttaccgtcaatacgtattcaaccgtccggaaccttctatgattAtgaggcgaagtatctctctg; repressed by SdiA. Weak evidence, PMID 1915297, 20126629.

Operon: mraZW-ftsLIO-murEF-mraY-murD-ftsW-murGC-ddlB-ftsQAZ-lpxC
